MNXR111578: flavanone lyase (decyclizing)

Reaction: butin = butein
Mass and charge balanced.
Compounds:
- butin (MNXM45001; chebi:27725), C15H12O5, charge 0, SMILES O=C1C[C@@H](C2=CC(O)=C(O)C=C2)OC2=CC(O)=CC=C12
- butein (MNXM736300; chebi:3237), C15H12O5, charge 0, SMILES O=C(/C=C/C1=CC(O)=C(O)C=C1)C1=C(O)C=C(O)C=C1
EC numbers: 5.5.1.6 (chalcone isomerase)

The same reaction in each source database:
- KEGG R07995 (flavanone lyase (decyclizing)): Butein <=> Butin
- ModelSEED rxn07785 (flavanone lyase (decyclizing); R07995): Butein = Butin
